# 6-O-Methyl-N-deacetylipecoside
KEGG compound C22883

Reactions:
6-O-Methyl-N-deacetylipecoside + H2O <=> 6-O-Methyl-N-deacetylipecoside aglycone + D-Glucose (R13254, EC 3.2.1.220)
